Pathway: S-adenosyl-L-methionine biosynthesis
Organism: Francisella tularensis subsp. tularensis (strain SCHU S4 / Schu 4)

Class: Amino-acid biosynthesis

Sub-pathway: S-adenosyl-L-methionine from L-methionine
Step 1 of 1: S-adenosylmethionine synthase, gene metK (FTT_0149c), UniProt Q5NIC7, EC 2.5.1.6
  L-methionine + ATP + H2O = S-adenosyl-L-methionine + phosphate + diphosphate [RHEA:21080]
  Cofactors: Mg(2+), K(+)
  Location: Cytoplasm
  Evidence for the pathway: by sequence model
